Pathway figure: Anti-lipolysis regulation by insulin on the morphological differences of adipose tissue
Paper: Anti-Lipolysis Induced by Insulin in Diverse Pathophysiologic Conditions of Adipose Tissue. Jia Zhao, et al. Diabetes Metab Syndr Obes. 2020;13:1575-1585. PMC7227813, F2
Candidate Homo sapiens genes, from OCR of the figure and alias matching: IRS1, IRS2, PDE3B

Caption: Anti-lipolysis regulation by insulin on the morphological differences of adipose tissue. The abnormal morphology of adipose tissues leads to changes in its microenvironment, which impairs the anti-lipolytic function of insulin by inhibiting the insulin signaling pathway. However, the mechanism through which adipose tissue acts on the anti-lipolysis process in insulin has not yet been clarified. Blue→: promotion; Red →: inhibition; Red↓: reduction; Blue↑: increase.Abbreviations: IR, insulin receptor; IRS, insulin receptor substrate.
